Pathway of heavy metals sources and exposure to humans, and their effects on the immune system
Effects of lead and cadmium on the immune system and cancer progression. Maryam Ebrahimi, et al. J Environ Health Sci Eng. 2020 Jun;18(1):335-343. PMC7203386, F1
